Pathway figure: Mechanistic Insights of Anti-Immune Evasion by Nobiletin through Regulating miR-197/STAT3/PD-L1 Signaling in Non-Small Cell Lung Cancer (NSCLC) Cells
Paper: Mechanistic Insights of Anti-Immune Evasion by Nobiletin through Regulating miR-197/STAT3/PD-L1 Signaling in Non-Small Cell Lung Cancer (NSCLC) Cells. Nipin Sp, et al. Int J Mol Sci. 2021 Sep;22(18):9843. PMC8468939, F8
Text mining of the figure suggests these Homo sapiens genes: EGFR, JAK2, STAT3, EGF

Caption: The molecular regulatory mechanism behind role of nobiletin in evasion of immunosuppression in NSCLC cells. (A) Tumor tolerance when PD-1/PD-L1 interaction. (B) Tumor clearance when the interaction is blocked.; ①, ②, and ③ Nobiletin inhibits the EGFR-mediated JAK2/STAT3 signaling pathway and thereby, PD-L1 inhibition through miR-197 regulation. ④ CD8 T cells sorted from PBMC induce NSCLC cell-apoptosis by secreting cytokines (IFN-γ, etc.) and granzymes.
